CARF (Homo sapiens): relations recorded in Comparative Toxicogenomics Database
This database curates links between chemicals and genes. Its gene-to-gene pairs are inferred by rule, often only because both genes are linked to the same chemical, so the cited papers may not show a direct effect.

CARF has its expression controlled by NOG [PMID 27188386]; PIK3CA [PMID 20453058].
CARF is affected by 17beta-estradiol [PMID 31614463]; CGP 52608 [PMID 28238834]; Licochalcone B [PMID 33647349]; N(alpha)-methyl-L-tryptophan [PMID 31054353]; Resveratrol [PMID 23557933]; aflatoxin B1 [PMID 20106945, 27153756]; amphotericin B [PMID 28534445]; aristolochic acid A [PMID 33212167]; benzo[a]pyrene [PMID 30157460]; butanal [PMID 26079696]; cisplatin [PMID 27392435]; cobalt dichloride [PMID 19376846]; crocidolite asbestos [PMID 25351596]; disodium selenite [PMID 18175754]; dorsomorphin [PMID 27188386]; hydrogen peroxide [PMID 20044591]; leflunomide [PMID 28988120]; methylmercury chloride [PMID 28001369]; pentanal [PMID 26079696]; phenylmercury acetate [PMID 26272509, 27188386]; resorcinol [PMID 22623647]; silicon dioxide [PMID 22300531, 25351596]; sodium arsenite [PMID 25879800]; sunitinib [PMID 31533062]; trichostatin A [PMID 24935251].
CARF is affected by valproic acid [PMID 23179753, 26272509, 27188386].
CARF is in a complex with RORA.